Operon: argR
Species: Escherichia coli K-12 MG1655
Database: RegulonDB 14.5
Location: 3384703-3385173, forward strand
Promoter sequences: the transcription start is the capital letter

Genes in order:
1. argR (b3237): DNA-binding transcriptional dual regulator ArgR

Transcription units:
- argR, from promoter argRp2, start -101 from argR, sequence gaatttgcatgccgtgacgcaggcatgtttctcaataacgaaatttgataaaatcccgctCtttcataacattatttcagc. Unrated evidence, PMID 6348703.
- argR, from promoter argRp1 (sigma70), start -26 from argR, sequence ttcagccttcttcagggctgactgtttgcataaaaattcatctgtatgcacaataatgttGtatcaaccaccatatcgggt; repressed by ArgR-L-arginine. Unrated evidence, PMID 6348703.
